Valine, leucine, and isoleucine metabolism in Homo sapiens
Subsystem of Human-GEM, a genome-scale metabolic model of Homo sapiens. It holds 52 reactions and 53 genes.

- AKG + valine → 3-methyl-2-oxobutyrate + glutamate in the cytosol. L-Valine:2-oxoglutarate aminotransferase (EC 2.6.1.42), encoded by BCAT1.
- 3-methyl-2-oxobutyrate + H+ + NADH ⇌ NAD+ + 2-Hydroxy-Isovalerate in the cytosol. Formation of 2-Hydroxy-Isovalerate (EC 1.1.1.27), encoded by LDHA or LDHB. PMID 26014429, 26059096. https://www.springer.com/gp/book/9789400957800
- AKG + isoleucine → 2-oxo-3-methylvalerate + glutamate in the cytosol. L-Leucine:2-oxoglutarate aminotransferase (EC 2.6.1.42), encoded by BCAT1.
- 2-oxo-3-methylvalerate + H+ + NADH ⇌ NAD+ + 2-Hydroxy-3-Methyl-Valerate in the cytosol. Formation of 2-Hydroxy-3-Methyl-Valerate (EC 1.1.1.27), encoded by LDHA or LDHB. PMID 26014429, 26059096. https://www.springer.com/gp/book/9789400957800
- 2-methyl-3-oxopropanoate + H2O + NAD+ → 2 H+ + methylmalonate + NADH in the cytosol. (S)-Methylmalonate semialdehyde:NAD+ oxidoreductase (EC 1.2.1.3), encoded by ALDH3A2 or ALDH2 or ALDH1B1 or ALDH9A1 or ALDH7A1. PMID 10947204, 10989432, 1527093, 16683190, 8120000, 8155713, 8634152, 9787093.
- AKG + leucine → 4-methyl-2-oxopentanoate + glutamate in the cytosol. L-Leucine:2-oxoglutarate aminotransferase (EC 2.6.1.42, 2.6.1.6), encoded by BCAT1.
- 4-methyl-2-oxopentanoate + O2 → CO2 + 3-hydroxyisovaleric acid in the cytosol. 4-methyl-2-oxopentanoate decarboxylation (EC 1.13.11.-), encoded by ALOXE3 or ALOX12B. PMID 11027593.
- 4-methyl-2-oxopentanoate + H+ + NADH ⇌ alpha-hydroxyisocaproic acid + NAD+ in the cytosol. 4-methyl-2-oxopentanoate reduction (EC 1.1.1.-), encoded by DHRS2 or HTATIP2 or MDH1B or CBR4 or CTBP1 or BDH2 or HSD11B1L or SDR9C7 or SDR16C5 or SDR42E2 or SDR42E1 or WWOX or AKR1C1 or ADH5 or AKR1B10 or HSD17B11 or HSD17B8 or AKR1B15. PMID 6434570, 6688766.
- 2-methylglutaconyl-CoA + ADP + H+ + Pi ⇌ ATP + HCO3- + tiglyl-CoA in the mitochondria. methylcrotonoyl-CoA carboxylase (2-methylglutaconyl-CoA) (EC 6.4.1.4), encoded by MCCC1 and MCCC2. PMID 7059658.
- ATP + HCO3- + propanoyl-CoA → ADP + H+ + methylmalonyl-CoA + Pi in the mitochondria. propanoyl-CoA:carbon-dioxide ligase (ADP-forming) (EC 6.4.1.3), encoded by PCCB and PCCA. PMID 2740237, 6765947.
- methylmalonyl-CoA → (R)-methylmalonyl-CoA in the mitochondria. Methylmalonyl-CoA epimerase (EC 5.1.99.1), encoded by MCEE. PMID 11481338, 2862845, 3071715, 13934211.
- (R)-methylmalonyl-CoA → succinyl-CoA in the mitochondria. (R)-Methylmalonyl-CoA CoA-carbonylmutase (EC 5.4.99.2), encoded by MMUT. PMID 2453061, 6124211, 9285782.
- (R)-methylmalonyl-CoA + H2O → CoA + H+ + methylmalonate in the mitochondria. (S)-Methylmalonyl-CoA hydrolase (EC 3.1.2.17, 1.2.1.18), encoded by ALDH6A1. PMID 3071714, 6885824.
- H+ + methylmalonyl-CoA → CO2 + propanoyl-CoA in the mitochondria. (S)-methylmalonyl-CoA carboxy-lyase (propanoyl-CoA-forming) (EC 4.1.1.9), encoded by MLYCD.
- AMP + H+ + propanoyl-CoA ⇌ CoA + propinol adenylate in the mitochondria. Propionyladenylate:CoA propionyltransferase (EC 6.2.1.1, 6.2.1.17), encoded by ACSS3 or ACSS2 or ACSS1. PMID 10843999, 1924964, 2009071, 2884217, 7341659.
- H2O + methylmalonyl-CoA → CoA + H+ + methylmalonate in the mitochondria. (S)-methylmalonyl-CoA hydrolase (EC 3.1.2.17), no gene assigned. PMID 3071714, 6885824.
- 3-methylcrotonyl-CoA + ATP + HCO3- → 3-methylglutaconyl-CoA + ADP + H+ + Pi in the mitochondria. 3-Methylcrotonoyl-CoA:carbon-dioxide ligase (ADP-forming) (EC 6.4.1.4), encoded by MCCC1 and MCCC2. PMID 11401427.
- 3-methylglutaconyl-CoA + H2O ⇌ HMG-CoA in the mitochondria. AU RNA binding methylglutaconyl-CoA hydratase (3-methylglutaconyl-CoA) (EC 4.2.1.18), encoded by AUH. PMID 3071703.
- 3-methylglutaconyl-CoA + H2O → CoA + H+ + 3-Methyl-Glutaconate in the mitochondria. Formation of 3-Methyl-Glutaconate, no gene assigned. PMID 7603789. ISBN:9789400957800
- H2O + tiglyl-CoA → (S)-3-hydroxy-2-methylbutyryl-CoA in the mitochondria. (2S,3S)-3-Hydroxy-2-methylbutanoyl-CoA hydro-liase (EC 4.2.1.17), encoded by ECHS1. PMID 10671535, 12467702.
- (S)-3-hydroxy-2-methylbutyryl-CoA + NAD+ ⇌ 2-methylacetoacetyl-CoA + H+ + NADH in the mitochondria. (2S,3S)-3-hydroxy-2-methylbutanoyl-CoA:NAD+ oxidoreductase (EC 1.1.1.178, 1.1.1.35), encoded by HSD17B10 or HADH. PMID 10329704, 7639524, 8687463.
- 2-methylacetoacetyl-CoA + CoA → acetyl-CoA + propanoyl-CoA in the mitochondria. acetyl-CoA:propanoyl-CoA 2-C-acetyltransferase (EC 2.3.1.16), encoded by ACAT1. PMID 10064897, 1121274, 15043762, 2575092, 6378901, 7958339.
- acetyl-CoA + isoleucine → CoA + H+ + Acetyl Isoleucine (Chemspider Id: 9964364) in the mitochondria. Acetylation of Isoleucine, no gene assigned. PMID 24816252.
- acetyl-CoA + leucine → CoA + H+ + N-Acetylleucine in the mitochondria. Acetylation of Leucine, no gene assigned. PMID 24816252.
- (S)-3-hydroxy-2-methylbutyryl-CoA + H2O → CoA + H+ + 2-Methyl-3-Hydroxy-Butyrate in the mitochondria. Formation of 2-Methyl-3-Hydroxy-Butyrate, no gene assigned. PMID 10755375, 1861461, 8487503. ISBN:9789400957800
- 2-methylglutaconyl-CoA + H2O → 2-methylglutaconic acid + CoA + H+ in the mitochondria. 2-methylglutaconyl-CoA hydrolysis, encoded by MCCC1 and MCCC2. PMID 7059658.
- H2O + methacrylyl-CoA → 3-hydroxyisobutyryl-CoA in the mitochondria. (S)-3-Hydroxyisobutyryl-CoA hydro-lyase (EC 4.2.1.17), encoded by ECHS1. PMID 10671535, 12467702.
- 3-hydroxyisobutyryl-CoA + H2O → 3-hydroxyisobutyrate + CoA + H+ in the mitochondria. 3-Hydroxy-2-methylpropanoyl-CoA hydrolase (EC 3.1.2.4), encoded by HIBCH. PMID 11580916, 8188708, 8824301.
- 3-hydroxyisobutyrate + NAD+ → 2-methyl-3-oxopropanoate + H+ + NADH in the mitochondria. 3-Hydroxy-2-methylpropanoate:NAD+ oxidoreductase (EC 1.1.1.31, 1.1.1.35), encoded by HSD17B10 or HIBADH. PMID 10329704, 10989433, 16466957, 16794601, 6773478, 8313870, 8687463.
- 2-methyl-3-oxopropanoate + CoA + NAD+ → (R)-methylmalonyl-CoA + H+ + NADH in the mitochondria. aldehyde dehydrogenase (2-methyl-3-oxopropanoate) (EC 1.2.1.18), encoded by ALDH6A1. PMID 10989432, 2768248.
- 2-methyl-3-oxopropanoate + CoA + NAD+ → CO2 + NADH + propanoyl-CoA in the mitochondria. 2-Methyl-3-oxopropanoate:NAD+ oxidoreductase (CoA-propanoylating) (EC 1.2.1.27), encoded by ALDH6A1. PMID 10989432, 1527093, 2768248, 8120000.
- 2-methyl-3-oxopropanoate + glutamate ⇌ AKG + L-3-amino-isobutanoate in the mitochondria. L-3-amino-isobutanoate:2-oxoglutarate aminotransferase (EC 2.6.1.22), encoded by ABAT.
- AKG + valine → 3-methyl-2-oxobutyrate + glutamate in the mitochondria. L-Valine:2-oxoglutarate aminotransferase (EC 2.6.1.42), encoded by BCAT2. PMID 12234469, 12504794, 8938168, 9681479, 974100.
- 3-methyl-2-oxobutyrate + H+ + thiamin-PP → CO2 + 2-(2-methyl-1-hydroxypropyl)thiamine diphosphate in the mitochondria. branched chain keto acid dehydrogenase E1 (3-methyl-2-oxobutyrate) (EC 1.2.4.4), encoded by BCKDHA and BCKDHB. PMID 29752936.
- lipoamide + 2-(2-methyl-1-hydroxypropyl)thiamine diphosphate → S-(2-methylpropanoyl)-dihydrolipoamide + thiamin-PP in the mitochondria. lipoamide to S-(2-methylpropanoyl)-dihydrolipoamide conversion (EC 1.2.4.4), encoded by BCKDHB and DBT and BCKDHA. PMID 11839747, 12387880, 15576032.
- CoA + S-(2-methylpropanoyl)-dihydrolipoamide ⇌ dihydrolipoamide + isobutyryl-CoA in the mitochondria. dihydrolipoamide branched chain transacylase E2 (S-(2-methylpropanoyl)-dihydrolipoamide) (EC 2.3.1.168), encoded by DBT. PMID 9665099, 2699399.
- 2-oxo-3-methylvalerate + H+ + thiamin-PP → CO2 + 2-(2-methyl-1-hydroxybutyl)thiamine diphosphate in the mitochondria. branched chain keto acid dehydrogenase E1 (2-oxo-3-methylvalerate) (EC 1.2.4.4), encoded by BCKDHA and BCKDHB. PMID 29752936.
- lipoamide + 2-(2-methyl-1-hydroxybutyl)thiamine diphosphate → S-(2-methylbutanoyl)-dihydrolipoamide + thiamin-PP in the mitochondria. lipoamide to S-(2-methylbutanoyl)-dihydrolipoamide conversion (EC 1.2.4.4), encoded by BCKDHB and DBT and BCKDHA. PMID 11839747, 12387880, 15576032.
- CoA + S-(2-methylbutanoyl)-dihydrolipoamide → 2-methylbutyryl-CoA + dihydrolipoamide in the mitochondria. dihydrolipoamide branched chain transacylase E2 (S-(2-methylbutanoyl)-dihydrolipoamide) (EC 2.3.1.168), encoded by DBT. PMID 1943690.
- 4-methyl-2-oxopentanoate + H+ + thiamin-PP → CO2 + 2-(3-methyl-1-hydroxybutyl)thiamine diphosphate in the mitochondria. branched chain keto acid dehydrogenase E1 (4-methyl-2-oxopentanoate) (EC 1.2.4.4), encoded by BCKDHA and BCKDHB. PMID 29752936.
- lipoamide + 2-(3-methyl-1-hydroxybutyl)thiamine diphosphate → S-(3-methylbutanoyl)-dihydrolipoamide + thiamin-PP in the mitochondria. lipoamide to S-(3-methylbutanoyl)-dihydrolipoamide conversion (EC 1.2.4.4), encoded by BCKDHB and DBT and BCKDHA. PMID 11839747, 12387880, 15576032.
- CoA + S-(3-methylbutanoyl)-dihydrolipoamide → dihydrolipoamide + isovaleryl-CoA in the mitochondria. dihydrolipoamide branched chain transacylase E2 (S-(3-methylbutanoyl)-dihydrolipoamide) (EC 2.3.1.168), encoded by DBT. PMID 1943690.
- 2-methyl-3-oxopropanoate + glutamate ⇌ AKG + D-3-amino-isobutanoate in the mitochondria. (S)-3-amino-2-methylpropionate transaminase (2-methyl-3-oxopropanoate) (EC 2.6.1.22, 2.6.1.40), encoded by AGXT2 or ABAT. PMID 5773299.
- AKG + isoleucine → 2-oxo-3-methylvalerate + glutamate in the mitochondria. L-Leucine:2-oxoglutarate aminotransferase (EC 2.6.1.42), encoded by BCAT2. PMID 12234469, 12504794, 8938168, 9681479, 974100.
- AKG + leucine → 4-methyl-2-oxopentanoate + glutamate in the mitochondria. L-Leucine:2-oxoglutarate aminotransferase (EC 2.6.1.42, 2.6.1.6), encoded by BCAT2. PMID 12234469, 12504794, 8938168, 9681479, 974100.
- 2-methyl-3-oxopropanoate + H2O + NAD+ → 2 H+ + methylmalonate + NADH in the mitochondria. (S)-Methylmalonate semialdehyde:NAD+ oxidoreductase (EC 1.2.1.3, 1.2.3.1), encoded by ALDH3A2 or ALDH2 or ALDH1B1 or AOX1 or ALDH9A1 or ALDH7A1. PMID 10947204, 10989432, 1527093, 16683190, 8120000, 8155713, 8634152, 9787093.
- 2-methyl-3-oxopropanoate + H2O + O2 → H+ + H2O2 + methylmalonate in the cytosol. (S)-Methylmalonate semialdehyde:oxygen oxidoreductase (EC 1.2.3.1), encoded by AOX1. PMID 11569919, 16143537.
- H+ + methylmalonyl-CoA → CO2 + propanoyl-CoA in the cytosol. methylmalonyl-CoA decarboxylase (EC 4.1.1.9), encoded by MLYCD. PMID 12123667, 12955715.
- H+ + methylmalonyl-CoA → CO2 + propanoyl-CoA in the peroxisome. methylmalonyl-CoA decarboxylase, peroxisomal (EC 4.1.1.9), encoded by MLYCD. PMID 12123667, 12955715.
- H2O + HMG-CoA → CoA + H+ + 3-Hydroxy-3-Methyl-Glutarate in the cytosol. Formation of 3-Hydroxy-3-Methyl-Glutarate, no gene assigned. PMID 11755680, 20470824. https://www.springer.com/gp/book/9789400957800
- H+ + NADPH + 3-Methyl-Glutaconate → NADP+ + 3-Methyl-Glutarate in the cytosol. Formation of 3-Methyl-Glutarate, no gene assigned. PMID 20882351, 21050883. ISBN:9789400957800
- H2O + 3-hydroxyisovaleryl-CoA → CoA + H+ + 3-hydroxyisovaleric acid in the mitochondria. Formation of 3-Hydroxy-Isovalerate, no gene assigned. PMID 4684367, 7116632. ISBN:9783642157196;https://www.springer.com/gp/book/9789400957800